Ortholog: centrosome and spindle pole-associated protein 1
KEGG ortholog K16771
Symbol: CSPP1

Diseases:
Joubert syndrome and related disorders (H00530)

Functional classification:
KEGG Orthology (KO) > Brite Hierarchies > Protein families: genetic information processing > Chromosome and associated proteins
KEGG Orthology (KO) > Brite Hierarchies > Protein families: signaling and cellular processes > Cilium and associated proteins
Chromosome and associated proteins > Eukaryotic type > Centrosome formation proteins > Other centrosome associated proteins
Chromosome and associated proteins > Eukaryotic type > Centrosome formation proteins > Spindle formation proteins
Cilium and associated proteins > Primary cilia and associated proteins > Other primary cilia associated proteins

Genes in model organisms:
Homo sapiens (human): CSPP1
Mus musculus (house mouse): Cspp1
Rattus norvegicus (rat): Cspp1
Danio rerio (zebrafish): cspp1a, cspp1b

References:
Patzke S et al. CSPP and CSPP-L associate with centrosomes and microtubules and differently affect microtubule organization. J Cell Physiol 209:199-210 (2006) doi:10.1002/jcp.20725
